disrupted, ovarian cycle leads to decreased, Fertility
Key event relationship 394, AOP-Wiki
Upstream event: disrupted, ovarian cycle
Downstream event: decreased, Fertility

Taxa (evidence): human, mouse, rat (high)
Life stages: Adult, reproductively mature (high)
Sex: Female (high)

Part of:
- Aromatase (Cyp19a1) reduction leading to impaired fertility in adult female (AOP 7)
- Androgen receptor (AR) antagonism leading to decreased fertility in females (AOP 345)
- Decreased ALDH1A (RALDH) activity leading to decreased fertility via disrupted meiotic initiation of fetal oogonia (AOP 398)

Description:
The ovarian cycle irregularities impact on reproductive capacity of the females that may result in impaired fertility:
1. Irregular cycles may reflect impaired ovulation. Extended vaginal estrus usually indicates that the female cannot spontaneously achieve the ovulatory surge of LH (Huang and Meites, 1975). The persistence of regular vaginal cycles after treatment does not necessarily indicate that ovulation occurred, because luteal tissue may form in follicles that have not ruptured. However, that effect should be reflected in reduced fertility. Conversely, subtle alterations of cyclicity can occur at doses below those that alter fertility (Gray et al., 1989).
2. Persistent or constant vaginal cornification (or vaginal estrus) may result from one or several effects. Typically, in the adult, if the vaginal epithelium becomes cornified and remains so in response to toxicant exposure, it is the result of the agent’s estrogenic properties (i.e., DES or methoxychlor), or the ability of the agent to block ovulation. In the latter case, the follicle persists and endogenous estrogen levels bring about the persistent vaginal cornification. Histologically, the ovaries in persistent estrus will be atrophied following exposure to estrogenic substances. In contrast, the ovaries of females in which ovulation has been blocked because of altered gonadotropin secretion will contain several large follicles and no corpora lutea. Females in constant estrus may be sexually receptive regardless of the mechanism responsible for this altered ovarian condition. However, if ovulation has been blocked by the treatment, an LH surge may be induced by mating (Brown-Grant et al., 1973; Smith, E.R. and Davidson, 1974) and a pregnancy or pseudopregnancy may ensue. The fertility of such matings is reduced (Cooper et al., 1994).
3. Significant delays in ovulation can result in increased embryonic abnormalities and pregnancy loss (Fugo and Butcher, 1966; Cooper et al., 1994).
4. Persistent diestrus indicates temporary or permanent cessation of follicular development and ovulation, and thus at least temporary infertility.
5. Prolonged vaginal diestrus, or anestrus, may be indicative of agents (e.g., polyaromatic hydrocarbons) that interfere with follicular development or deplete the pool of primordial follicles (Mattison and Nightingale, 1980) or agents such as atrazine that interrupt gonadotropin support of the ovary (Cooper et al., 1996). Pseudopregnancy is another altered endocrine state reflected by persistent diestrus. The ovaries of anestrous females are atrophic, with few primary follicles and an unstimulated uterus (Huang and Meites, 1975). Serum estradiol and progesterone are abnormally low.
6. Lengthening of the cycle may be a result of increased duration of either estrus or diestrus.

Evidence collection:
This KER is considered canonical knowledge. However, to collect most available information for empirical evidence, targeted approaches were followed. For the first one, the results were filtered using the RAYYAN tool to include studies tagged with ‘exposure’:
The first search: (("Granulosa Cells"[Mesh] OR "Ovarian Follicle"[Mesh] OR "granulosa*" OR "follicle*" OR "folliculo*") AND ("follicular growth" OR "granulosa cell proliferation" OR "Cell Proliferation"[Mesh] OR "Growth"[Mesh]) AND ("Estrus"[Mesh] OR "Estrous Cycle"[Mesh] OR "Ovulation"[Mesh] OR estrus OR oestrous OR estrous)) OR (follicle count AND estrous cycle)
A second approach was also followed, including several of the previous search terms combined with defined known anti-androgenic compounds as an example of chemical stressors:
(("granulosa cells"[MeSH Terms] OR "granulosa*"[Title/Abstract] OR "ovarian follicle"[MeSH Terms] OR "ovarian follicle*"[Title/Abstract] OR "folliculogenesis*"[Title/Abstract]) OR ("estrous cycle"[MeSH Terms] OR "estrous cycle*"[Title/Abstract] OR "estrus cycle*"[Title/Abstract] OR "menstrual cycle"[MeSH Terms] OR "menstrual cycle*"[Title/Abstract] OR "ovulation"[MeSH Terms] OR "ovulation*"[Title/Abstract])) AND ("Vinclozolin"[Title/Abstract] OR "Flutamide"[Title/Abstract] OR "Procymidone"[Title/Abstract] OR "Finasteride"[Title/Abstract] OR "phthalate*"[Title/Abstract] OR "DEHP"[Title/Abstract] OR "Prochloraz"[Title/Abstract] OR "Linuron"[Title/Abstract])

Biological plausibility:
In females, normal reproductive function involves the appropriate interaction of central nervous system, anterior pituitary, oviducts, uterus, cervix and ovaries. During the reproductive years the ovary is the central organ in this axis. The functional unit within the ovary is the follicle which is composed of theca; granulosa cells and the oocyte. The somatic compartment synthesizes and secrets hormones (steroids and growth factors) necessary for the orchestration of the inter-relationship between the other parts of the reproductive tract and the central nervous system. Oestrus cycle is under strict hormonal control, therefore perturbations of hormonal balance lead to perturbations of normal cyclicity (change in number of cycles or duration of each phase) and/or ovulation problems leading to impaired female reproductive function. However, there are other mechanisms that might result in impaired fertility (e.g cellular maturation in ovary).

Empirical evidence:
Many chemicals are found to interfere with reproductive function in the female. This interference is commonly expressed as a change in normal morphology of the reproductive tract or in ovarian cycle irregularities (disturbance in the duration of particular phases of the estrous cycle and/or ovulation problems). Monitoring estrous cyclicity provides a means to identify alterations in reproductive functions which are mediated through nonestrogenic as well as estrogenic mechanisms (Blasberg, Langan, & Clark, 1997), (Clark, Blasberg, & Brandling-Bennett, 1998). Adverse alteration in the nonpregnant female reproductive system have been observed at dose levels below those that result in reduced fertility or produce other overt effects on pregnancy or pregnancy outcomes. A disruption of cycling caused by xenobiotic treatment can induce a persistent estrus, a persistent diestrus, an irregular pattern with cycles of extended duration and ovulation problems. Common classes of chemicals have been shown to cause cycle irregularities in rats, humans, and non-human primates. Examples include the polychlorinated biphenyls (PCBs) and dioxins, which are associated with such irregularities in rats and humans (e.g (Li, Johnson, & Rozman, 1995) (Meerts et al., 2004), (Chao, Wang, Lin, Lee, & Päpke, 2007) and various agricultural pesticides, including herbicides, fungicides, and fumigants for review see (Bhattacharya & Keating, 2012),(Bretveld, Thomas, Scheepers, Zielhuis, & Roeleveld, 2006).
Compound class | Species | AO:ovarian cycle irregularities | AO:Impaired fertility | reference
Phthalates (DEHP) | rat | 5-400 mg/kg/day females differed from the control in the relative amount of time spent in oestrous stages | number of live pups (P0) reduced (400 mg/kg/day) | (Blystone et al., 2010)
Phthalates (DEHP) | rat | irregular estrous cycles (3,000 mg/kg/day) | slight decline in pregnancy rate (3,000 mg/kg/day) | (Takai et al., 2009)
Phthalates (DEHP) | mice | | dose-dependent decreases in fertility | (Lamb, Chapin, Teague, Lawton, & Reel, 1987)
Phthalates (DEHP) | mice | No change | abortion rate of 100% in F0 dams (500-mg/kg/day) | (Schmidt, Schaedlich, Fiandanese, Pocar, & Fischer, 2012).
Phthalates (DEHP) | sheep | dose-dependent effect on the duration of the estrous cycles shortening of the ovulatory cycles due mainly to a reduction in the size and lifespan of CL | | (Herreros, Gonzalez-Bulnes, et al., 2013)
Phthalates (DEHP) | sheep | No effect on ovulatory efficiency | | (Herreros, Encinas, et al., 2013)
Phthalates (DEHP) | rat | No changes in F0, increase of cycle by 0.4 day in F1 at 10,000ppm | 18% and 21% decrease in live pups/litter F0 at 7500ppm and 10,000ppm respectively, no viable litters (F1 10,000 ppm ~643.95mg/kg/day) | (NTP, 2005)
Phthalates (DEHP) | rat | Deficit in growing follicles and corpora lutea | 4-fold increase in females with stillborn pups in F0 at 9000ppm 2.1-fold Postimplantation loss in F0 at 9000ppm | (Schilling, K., Deckardt. K., Gembardt, Chr., and Hildebrand, 1999)
Phthalates (DEHP) | rat | prolong the estrous cycle, anovulation | | (Davis, Maronpot, & Heindel, 1994)
Phthalates | | | Reduced fertility and fecundity | (Wolf et al., 1999)
Organochlorine (methoxychlor) | rat | Decreased number of cycles, extended diestrus and estrus | | (Laws, 2000)
Organotins tributyltin chloride (TBTCl) | rat | At 125 ppm vaginal opening and impaired estrous cyclicity | | (Ogata et al., 2001)
Table 1 Summary the empirical evidence supporting the KER.
It is known that exposure to 17-β-estradiol can disrupt the normal 4- to 5-day estrous cycle in adult female rats by inducing an extended period of diestrus consistent with pseudopregnancy within 5–7 days after the exposure (Gilmore & McDonald, 1969). This is due to the estrogen-dependent increase in prolactin that rescues ovarian corpora lutea and the subsequent synthesis and release of progesterone (Cooper, R. L., and Goldman, 1999). Significant evidence that the estrous cycle (or menstrual cycle in primates) has been disrupted should be considered an adverse effect (OECD, 2008).

Uncertainties and inconsistencies:
Chemicals may be found to interfere with reproductive function in the female. This interference is commonly expressed as a change in normal morphology of the reproductive tract or a disturbance in the duration of particular phases of the estrous cycle. However, menstrual cyclicity is affected by many parameters such as age, nutritional status, stress, exercise level, certain drugs, and the use of contraceptive measures that alter endocrine feedback. In nonpregnant females, repetitive occurrence of the four stages of the estrous cycle at regular, normal intervals suggests that neuroendocrine control of the cycle and ovarian responses to that control are normal. Even normal, control animals can show irregular cycles. However, a significant alteration compared with controls in the interval between occurrence of estrus for a treatment group is cause for concern. Generally, the cycle will be lengthened or the animals will become acyclic. Therefore changes in cyclicity should be interpreted with caution and not judged adverse without a comprehensive consideration of additional relevant endpoints in a weight-of-evidence approach.
Inconsistencies
Two generation studies by Tyl et al with Butyl benzyl phthalate (BBP) did not observe effects in F0 females on any parameters of estrous cycling, mating, or gestation. However, F1 females carrying F2 litters at and reduced number of total and live pups/litter at birth, with no effects on pre- or postnatal survival (Tyl et al., 2004).

Response-response relationship:
A systematic review and meta-analysis, has made a correlation between menstrual cycle length and outcomes including fecundity defined by antral follicle count or anti-mullerian hormone (AMH) levels (Younis et al., 2020). This study can be used to provide quantitative information for this KER for humans. A short menstrual cycle length (21-27 days) was correlated with lower AMH levels and antral follicle counts.

Time scale:
Ovarian cycle irregularities encompass disturbances in the ovarian cycle and/or ovulation issues. In cases of anovulation, the time scale is immediate, whereas other irregularities depend on the duration of folliculogenesis and the menstrual or estrous cycle specific to each species.

Taxonomic applicability:
In many instances, human female reproductive toxicity of an agent is suspected based on studies performed in experimental animals. The neuroendocrinology, steroid biochemistry, and other physiologic events in the females of most small experimental species often used (mouse, rat, hamster) are similar in their susceptibility to disruption by toxicants (Massaro, 1997).
Although the assessment of the human ovarian cycle may have a variety of biomarkers distinct from those in rats, many of the underlying endocrine mechanisms associated with successful follicular development, ovulation, pregnancy, and parturition are homologous between the two (for review see (Bretveld et al., 2006). For this reason, a toxicant-induced perturbation of ovarian cycles in female rats suggest that a compound may function as a reproductive toxicant in human females.
Mice
- environmental air pollution (Mohallem et al., 2005)
- phthalates (DEHP)
- abortion rate of 100% in F0 dams in the 500-mg/kg/day was observed, in F1 females found that the total number of F2 embryos (exposed to DEHP only as germ cells) was not impaired. However, in the 0.05- and 5-mg DEHP groups, 28% and 29%, respectively, of the blastocysts were degenerated, compared with 8% of controls (Schmidt et al., 2012).
- Lamb et al. studied fertility effects of DEHP in mice (both sexes) and found that DEHP caused dose-dependent decreases in fertility. DBP exposure resulted in a reduction in the numbers of litters per pair and of live pups per litter and in the proportion of pups born alive at the 1.0% amount, but not at lower dose levels. A crossover mating trial demonstrated that female mice, but not males, were affected by DBP, as shown by significant decreases in the percentage of fertile pairs, the number of live pups per litter, the proportion of pups born alive, and live pup weight. DHP in the diet resulted in dose-related adverse effects on the numbers of litters per pair and of live pups per litter and proportion of pups born alive at 0.3, 0.6, and 1.2% DHP in the diet. A crossover mating study demonstrated that both sexes were affected. DEHP (at 0.1 and 0.3%) caused dose-dependent decreases in fertility and in the number and the proportion of pups born alive. A crossover mating trial showed that both sexes were affected by exposure to DEHP. These data demonstrate the ability of the continuous breeding protocol to discriminate the qualitative and quantitative reproductive effects of the more and less active congeners as well as the large differences in reproductive toxicity attributable to subtle changes in the alkyl substitution of phthalate esters (Lamb et al., 1987).
Rat phthalates (DEHP)
- female rats exposed to a high dose of DEHP (3,000 mg/kg/day) had irregular estrous cycles and a slight decline in pregnancy rate (Takai et al., 2009). At 1,000 mg/kg bw/day over a period of 4 weeks did not disturb female fertility or early embryo development.
- There was significant evidence that 5, 15, 50, and 400 mg /kg/day females differed from the control females in the relative amount of time spent in oestrous stages, however no changes were revealed in the number of females with regular cycles, cycle length, number of cycles, and in number of cycling females across the dose groups as compared to the control females The litter size (number of live pups) produced by the P0 generation was significantly reduced in the 400 mg/kg/day dose group (Blystone et al., 2010).
Human
Studies showing a correlation between decreased fertility and;
- professional activity (Olsen, 1994)
- phthalates (DEHP) In occupationally exposed women to high concentration of phthalates exhibit hypoestrogenic anovulary cycles and was associated with decreased pregnancy rate and higher miscarriage rates (Aldyreva,M.V.,Klimove,T.S.,Iziumova,A.S.,Timofeevskaia,L.A., 1975).
- smoking (Hull, North, Taylor, Farrow, & Ford, 2000)
- the use of certain drugs or radiation exposure (Dobson & Felton, 1983)
For the taxonomic applicability see also the Table 1.

References:
Aldyreva,M.V.,Klimove,T.S.,Iziumova,A.S.,Timofeevskaia,L.A. (1975). The effect of phthalate plasticizers on the generative function. Gig.Tr.Prof.Zabol., (19), 25–29.
Bhattacharya, P., & Keating, A. F. (2012). Impact of environmental exposures on ovarian function and role of xenobiotic metabolism during ovotoxicity. Toxicology and Applied Pharmacology, 261(3), 227–35. doi:10.1016/j.taap.2012.04.009
Blasberg, M. E., Langan, C. J., & Clark, A. S. (1997). The effects of 17 alpha-methyltestosterone, methandrostenolone, and nandrolone decanoate on the rat estrous cycle. Physiology & Behavior, 61(2), 265–72.
Blystone, C. R., Kissling, G. E., Bishop, J. B., Chapin, R. E., Wolfe, G. W., & Foster, P. M. D. (2010). Determination of the di-(2-ethylhexyl) phthalate NOAEL for reproductive development in the rat: importance of the retention of extra animals to adulthood. Toxicological Sciences : An Official Journal of the Society of Toxicology, 116(2), 640–6. doi:10.1093/toxsci/kfq147
Bretveld, R. W., Thomas, C. M. G., Scheepers, P. T. J., Zielhuis, G. A., & Roeleveld, N. (2006). Pesticide exposure: the hormonal function of the female reproductive system disrupted? Reproductive Biology and Endocrinology : RB&E, 4(1), 30. doi:10.1186/1477-7827-4-30
Chao, H.-R., Wang, S.-L., Lin, L.-Y., Lee, W.-J., & Päpke, O. (2007). Placental transfer of polychlorinated dibenzo-p-dioxins, dibenzofurans, and biphenyls in Taiwanese mothers in relation to menstrual cycle characteristics. Food and Chemical Toxicology : An International Journal Published for the British Industrial Biological Research Association, 45(2), 259–65. doi:10.1016/j.fct.2006.07.032
Clark, A. S., Blasberg, M. E., & Brandling-Bennett, E. M. (1998). Stanozolol, oxymetholone, and testosterone cypionate effects on the rat estrous cycle. Physiology & Behavior, 63(2), 287–95.
Cooper, R. L., and Goldman, J. M. (1999). Vaginal cytology. In An Evaluation and Interpretation of Reproductive Endpoints for Human Health Risk Assessment. Washington. Davis, B. J., Maronpot, R. R., & Heindel, J. J. (1994). Di-(2-ethylhexyl) phthalate suppresses estradiol and ovulation in cycling rats. Toxicology and Applied Pharmacology, 128(2), 216–23. doi:10.1006/taap.1994.1200
Dobson, R. L., & Felton, J. S. (1983). Female germ cell loss from radiation and chemical exposures. American Journal of Industrial Medicine, 4(1-2), 175–90.
Gilmore, D. P., & McDonald, P. G. (1969). Induction of prolonged diestrus in the rat by a low level of estrogen. Endocrinology, 85(5), 946–8. doi:10.1210/endo-85-5-946 Herreros, M. A., Encinas, T., Torres-Rovira, L., Garcia-Fernandez, R. A., Flores, J. M., Ros, J. M., & Gonzalez-Bulnes, A. (2013). Exposure to the endocrine disruptor di(2-ethylhexyl)phthalate affects female reproductive features by altering pulsatile LH secretion. Environmental Toxicology and Pharmacology, 36(3), 1141–9. doi:10.1016/j.etap.2013.09.020
Herreros, M. A., Gonzalez-Bulnes, A., Iñigo-Nuñez, S., Contreras-Solis, I., Ros, J. M., & Encinas, T. (2013). Toxicokinetics of di(2-ethylhexyl) phthalate (DEHP) and its effects on luteal function in sheep. Reproductive Biology, 13(1), 66–74. doi:10.1016/j.repbio.2013.01.177
Hull, M. G., North, K., Taylor, H., Farrow, A., & Ford, W. C. (2000). Delayed conception and active and passive smoking. The Avon Longitudinal Study of Pregnancy and Childhood Study Team. Fertility and Sterility, 74(4), 725–33.
Lamb, J. C., Chapin, R. E., Teague, J., Lawton, A. D., & Reel, J. R. (1987). Reproductive effects of four phthalic acid esters in the mouse. Toxicology and Applied Pharmacology, 88(2), 255–69.
Laws, S. C. (2000). Estrogenic Activity of Octylphenol, Nonylphenol, Bisphenol A and Methoxychlor in Rats. Toxicological Sciences, 54(1), 154–167. doi:10.1093/toxsci/54.1.154
Li, X., Johnson, D. C., & Rozman, K. K. (1995). Effects of 2,3,7,8-tetrachlorodibenzo-p-dioxin (TCDD) on estrous cyclicity and ovulation in female Sprague-Dawley rats. Toxicology Letters, 78(3), 219–22.
Massaro, E. J. (Ed.). (1997). Handbook of Human Toxicology, Volume 236. Taylor & Francis.
Meerts, I. A. T. M., Hoving, S., van den Berg, J. H. J., Weijers, B. M., Swarts, H. J., van der Beek, E. M., … Brouwer, A. (2004). Effects of in utero exposure to 4-hydroxy-2,3,3’,4',5-pentachlorobiphenyl (4-OH-CB107) on developmental landmarks, steroid hormone levels, and female estrous cyclicity in rats. Toxicological Sciences : An Official Journal of the Society of Toxicology, 82(1), 259–67. doi:10.1093/toxsci/kfh251
Mohallem, S. V., de Araújo Lobo, D. J., Pesquero, C. R., Assunção, J. V., de Andre, P. A., Saldiva, P. H. N., & Dolhnikoff, M. (2005). Decreased fertility in mice exposed to environmental air pollution in the city of Sao Paulo. Environmental Research, 98(2), 196–202. doi:10.1016/j.envres.2004.08.007
NTP. (2005). Multigenerational Reproductive Assessment by Continuous Breeding when Diethylhexylphthalate (CAS 117-81-7).
OECD. (2008). No 43: Guidance document on mammalian reproductive toxicity testing and assessment.
Ogata, R., Omura, M., Shimasaki, Y., Kubo, K., Oshima, Y., Aou, S., & Inoue, N. (2001). Two-generation reproductive toxicity study of tributyltin chloride in female rats. Journal of Toxicology and Environmental Health. Part A, 63(2), 127–44. doi:10.1080/15287390151126469
Olsen, J. (1994). Is human fecundity declining--and does occupational exposures play a role in such a decline if it exists? Scandinavian Journal of Work, Environment & Health, 20 Spec No, 72–7.
Schilling, K., Deckardt. K., Gembardt, Chr., and Hildebrand, B. (1999). Di-2-ethylhexyl phthalate – two-generation reproduction toxicity range-finding study in Wistar rats. Continuos dietary administration.
Schmidt, J.-S., Schaedlich, K., Fiandanese, N., Pocar, P., & Fischer, B. (2012). Effects of di(2-ethylhexyl) phthalate (DEHP) on female fertility and adipogenesis in C3H/N mice. Environmental Health Perspectives, 120(8), 1123–9. doi:10.1289/ehp.1104016
Takai, R., Hayashi, S., Kiyokawa, J., Iwata, Y., Matsuo, S., Suzuki, M., … Deki, T. (2009). Collaborative work on evaluation of ovarian toxicity. 10) Two- or four-week repeated dose studies and fertility study of di-(2-ethylhexyl) phthalate (DEHP) in female rats. The Journal of Toxicological Sciences, 34 Suppl 1(I), SP111–9.
Tyl, R. W., Myers, C. B., Marr, M. C., Fail, P. a, Seely, J. C., Brine, D. R., … Butala, J. H. (2004). Reproductive toxicity evaluation of dietary butyl benzyl phthalate (BBP) in rats. Reproductive Toxicology (Elmsford, N.Y.), 18(2), 241–64. doi:10.1016/j.reprotox.2003.10.006
Wolf, C., Lambright, C., Mann, P., Price, M., Cooper, R. L., Ostby, J., & Gray, L. E. (1999). Administration of potentially antiandrogenic pesticides (procymidone, linuron, iprodione, chlozolinate, p,p’-DDE, and ketoconazole) and toxic substances (dibutyl- and diethylhexyl phthalate, PCB 169, and ethane dimethane sulphonate) during sexual differen. Toxicology and Industrial Health, 15(1-2), 94–118. doi:10.1177/074823379901500109
Younis, J. S., Iskander, R., Fauser, B. C. J. M., & Izhaki, I. (2020). Does an association exist between menstrual cycle length within the normal range and ovarian reserve biomarkers during the reproductive years? A systematic review and meta-analysis. Human Reproduction Update, 26(6), 904–928. https://doi.org/10.1093/humupd/dmaa013